TLR signaling
KEGG network variation map nt06517, Homo sapiens
Category: Pathway view; Immune system

Members:
* TLR1/2/4-NFKB signaling pathway (N00435): (TLR1,TLR2,TLR4) -> (TIRAP+MYD88) -> (IRAK4+IRAK1) -> (TRAF6+TAK1+TAB2) -> IKK -> NFKBIA -> NFKB => (TNF,IL6,IL12A,IL12B)
* HBV HBe to TLR2/4-NFKB signaling pathway (N00556): C -| TLR2
* HSV ICP0 to TLR2/4-NFKB signaling pathway (N00561): ICP0 -| MYD88
* MV P to TLR2/4-NFKB signaling pathway (N00692): P -> TNFAIP3 -| (TRAF6+TAK1+TAB2)
* EBV BPLF1 to TLR2/4-NFKB signaling pathway (N00466): BPLF1 -| (TRAF6+TAK1+(TAB1,TAB2))
* HSV US3 to TLR2/4-NFKB signaling pathway (N00562): US3 -| (TRAF6+TAK1+TAB2)
* Yersinia YopP/J to TLR2/4-NFKB signaling pathway (N00859): YopP/J -| (TRAF6+TRAF2+TAK1+TAB2)
* HIV Tat to TLR2/4-NFKB signaling pathway (N00436): Tat -> NFKB => (TNF,IFNA,IFNB1)
* TLR7/8/9-IRF5 signaling pathway (N01543): (TLR7+TLR8+TLR9) -> MYD88 -> (IRAK4+IRAK1) -> TRAF6 -> IRF5 => (IFNA,IFNB1)
* TLR7/9-IRF7 signaling pathway (N00690): (TLR7,TLR9) -> MYD88 -> (IRAK4+IRAK1) -> IRF7 => (IFNA,IFNB1)
* MV V to TLR7/9-IRF7 signaling pathway (N00691): V -| IRF7
* TLR2/4-MAPK signaling pathway (N00438): (TLR2,TLR4) -> (TIRAP+MYD88) -> (IRAK4+IRAK1) -> (TRAF6+TAK1+TAB2) -> (MEK,MKK3/6,MKK4/7) -> (ERK,p38,JNK) -> AP1
* Escherichia Tir to TLR2/4-MAPK signaling pathway (N00926): Tir -> SHP1/2 -| (TRAF6+TAK1+TAB2)
* Yersinia YopP/J to TLR2/4-MAPK signaling pathway (N00862): YopP/J -| (MEK,MKK3/6,MKK4/7)
* HIV Nef to TLR2/4-MAPK signaling pathway (N00439): Nef -| ERK
* HBV HBs to TLR2/4-MAPK signaling pathway (N00551): S -| JNK
* Shigella OspF to TLR2/4-MAPK signaling pathway (N01283): OspF -| (ERK,p38)
* TLR4-IRF3/7 signaling pathway (N00553): TLR4 -> TICAM2 -> TICAM1 -> TRAF3 -> (IKBKE+TBK1) -> (IRF3,IRF7) => IFNB1
* HBV HBe to TLR4-IRF3/7 signaling pathway (N00554): C -| TICAM2
* TLR3-IRF3 signaling pathway (N00149): TLR3 -> TICAM1 -> TRAF3 -> (IKBKE+TBK1) -> IRF3 -> (CREBBP,EP300) => IFNB1
* HCV NS3/4A to TLR3-IRF3 signaling pathway (N00516): (NS3,NS4A) -| TICAM1
* HBV pol to TLR3-IRF3 signaling pathway (N00552): P -| DDX3X == (IKBKE+TBK1)
* KSHV vIRF1/2 to TLR3-IRF3 signaling pathway (N00161): (IRF1,IRF2,K8) -| IRF3
* HPV E6 to TLR-IRF3 signaling pathway (N00346): E6 -| IRF3
* TLR3-IRF7 signaling pathway (N00148): TLR3 -> TICAM1 -> TRAF3 -> (IKBKE+TBK1) -> IRF7 => IFNA
* KSHV vIRF3 to TLR3-IRF7 signaling pathway (N00162): vIRF3 -| IRF7
* KSHV KIE1/2 to TLR3-IRF7 signaling pathway (N00163): (KIE1,KIE2) -| IRF7
* TLR5-NFKB signaling pathway (N01566): TLR5 -> (MYD88) -> (IRAK4+IRAK1) -> (TRAF6+TAK1+TAB2) -> IKK -> NFKBIA -> NFKB => (TNF,IL6,IL12A,IL12B)
* Type I IFN signaling pathway (N00150): (IFNA,IFNB1) -> (IFNAR1+IFNAR2) -> (JAK1,TYK2) -> (STAT1+STAT2+IRF9) => (IRF7,EIF2AK2)
* EBV LMP2A/2B to IFN signaling pathway (N00471): (LMP2A,LMP2B) -| (IFNAR1+IFNAR2)
* HSV UL41 to IFN signaling pathway (N00577): UL41 -| JAK1
* MV V/P to IFN signaling pathway (N00693): (V,P) -| JAK1
* EBV LMP1 to IFN signaling pathway (N00472): LMP1 -| TYK2
* HPV E6 to IFN signaling pathway (N00377): E6 -| TYK2
* IAV NS1 to IFN signaling pathway (N00738): NS1 -> SOCS3 -| (STAT1+STAT2+IRF9)
* MV V/P/C to IFN signaling pathway (N00694): (V,P,C) -| (STAT1+STAT2+IRF9)
* EBV BGLF4 to IFN signaling pathway (N00473): BGLF4 -| (STAT1+STAT2+IRF9)
* KSHV vIRF2 to IFN signaling pathway (N00261): vIRF2 -| (STAT1+STAT2+IRF9)
* HSV ICP27 to IFN signaling pathway (N00575): ICP27 -| (STAT1+STAT2+IRF9)
* HPV E7 to IFN signaling pathway (N00379): E7 -| (STAT1+STAT2+IRF9)
* HCV Core to IFN signaling pathway (N00270): Core -| (STAT1+STAT2+IRF9)
* HBV pol to IFN signaling pathway (N00558): P -| (STAT1+STAT2)
* SARS-CoV-2 nsp1/6/13, ORF3a/6/7b and M to IFN signaling pathway (N01321): (nsp1,nsp6,nsp13,ORF3a,ORF6,ORF7b,M) -| STAT1
* SARS-CoV-2 nsp6/13 and ORF7a/7b to IFN signaling pathway (N01322): (nsp6,nsp13,ORF7a,ORF7b) -| STAT2

Diseases:
* Defects of toll-like receptor signaling (H00096)

Cross-references:
* PATH: hsa04620
